D-glyceraldehyde:NAD+ oxidoreductase
KEGG reaction R01752

Equation
D-Glyceraldehyde + NAD+ + H2O <=> D-Glycerate + NADH + H+

Compounds
* H2O (C00001, H2O)
* NAD+ (C00003, C21H28N7O14P2)
* NADH (C00004, C21H29N7O14P2)
* H+ (C00080, H)
* D-Glycerate (C00258, C3H6O4)
* D-Glyceraldehyde (C00577, C3H6O3)

Substrate-product pairs
* NAD+ / NADH (RC00001)
* D-Glycerate / D-Glyceraldehyde (RC00242)

Pathways
* Glycerolipid metabolism (map00561)
* Biosynthesis of secondary metabolites (map01110)

Enzymes
* aldehyde dehydrogenase (NAD+) (EC 1.2.1.3)

Orthologs
* aldehyde dehydrogenase (NAD+) (ALDH, K00128): human ALDH2, ALDH1B1, ALDH3A2; budding yeast ALD5, HFD1, ALD3, ALD2, ALD4, ALD6; Arabidopsis ALDH2B7, ALDH3H1, ALDH2B4, ALDH22A1, ALDH3I1, ALDH3F1
* aldehyde dehydrogenase family 9 member A1 (ALDH9A1, K00149): human ALDH9A1
* aldehyde dehydrogenase family 7 member A1 (ALDH7A1, K14085): human ALDH7A1; Arabidopsis ALDH7B4

Cross-references
* RHEA: 30786
